MNXR152039: 3-deoxy -D-manno-octulosonic -acid 8-phosphate synthase

Reaction: D-arabinose 5-phosphate + phosphoenolpyruvate + H2O = 3-deoxy-alpha-D-manno-2-octulosonate-8-phosphate + phosphate
Mass and charge balanced.
EC numbers: 2.5.1.55 (3-deoxy-8-phosphooctulonate synthase); 4.1.2.16 (Transferred entry: 2.5.1.55)

The same reaction in each source database:
- BiGG KDOPS (3-deoxy -D-manno-octulosonic -acid 8-phosphate synthase): 3-Deoxy-D-manno-octulosonate 8-phosphate + Phosphate = D-Arabinose 5-phosphate + H2O H2O + Phosphoenolpyruvate
- Rhea 14053: D-arabinose 5-phosphate + phosphoenolpyruvate + H2O = 3-deoxy-alpha-D-manno-2-octulosonate-8-phosphate + phosphate
- ModelSEED rxn02331 (phosphoenolpyruvate:D-arabinose-5-phosphate C-(1-carboxyvinyl)transferase (phosphate-hydrolysing, 2-carboxy-2-oxoethyl-forming); 2-Dehydro-3-deoxy-D-octonate-8-phosphate; 2-dehydro-3-deoxy-D-octonate-8-phosphate D-arabinose-5-phosphate-lyase (pyruvate-phosphorylating); 2-dehydro-3-deoxy-phosphooctonate aldolase; 2-dehydro-3-deoxyphosphooctonate aldolase; 2-keto-3-deoxy-8-phosphooctonic synthetase; 3-deoxy -D-manno-octulosonic -acid 8-phosphate; 3-deoxy -D-manno-octulosonic -acid 8-phosphate synthase; 3-deoxy-8-phosphooctulonate synthase; 3-deoxy-D-manno-octulosonate-8-phosphate synthase; 3-deoxy-D-manno-octulosonic-acid8-phosphatesynthase; 3-deoxy-D-mannooctulosonate-8-phosphate synthetase; 3-deoxyoctulosonic 8-phosphate synthetase; D-arabinose-5-phosphate-lyase (pyruvate-phosphorylating); KDOP synthase; R03254; phospho-2-keto-3-deoxyoctonate aldolase): Phosphate + 3-Deoxy-D-manno-octulosonate8-phosphate = H2O + Phosphoenolpyruvate + D-Arabinose5-phosphate
- ModelSEED rxn30718 (KDO-8PSYNTH-RXN; 2-Dehydro-3-deoxy-D-octonate-8-phosphate; 2-dehydro-3-deoxy-D-octonate-8-phosphate D-arabinose-5-phosphate-lyase (pyruvate-phosphorylating); 2-dehydro-3-deoxy-phosphooctonate aldolase; 2-dehydro-3-deoxyphosphooctonate aldolase; 2-keto-3-deoxy-8-phosphooctonic synthetase; 3-deoxy -D-manno-octulosonic -acid 8-phosphate; 3-deoxy -D-manno-octulosonic -acid 8-phosphate synthase; 3-deoxy-8-phosphooctulonate synthase; 3-deoxy-D-manno-octulosonate-8-phosphate synthase; 3-deoxy-D-manno-octulosonic-acid8-phosphatesynthase; 3-deoxy-D-mannooctulosonate-8-phosphate synthetase; 3-deoxyoctulosonic 8-phosphate synthetase; D-arabinose-5-phosphate-lyase (pyruvate-phosphorylating); KDOP synthase; phospho-2-keto-3-deoxyoctonate aldolase; phosphoenolpyruvate:D-arabinose-5-phosphate C-(1-carboxyvinyl)transferase (phosphate-hydrolysing, 2-carboxy-2-oxoethyl-forming); reac_455): H2O + Phosphoenolpyruvate + D-Arabinose5-phosphate = Phosphate + 3-Deoxy-D-manno-octulosonate8-phosphate
- ModelSEED rxn32365 (KDO-8PSYNTH-RXN.d; 2-Dehydro-3-deoxy-D-octonate-8-phosphate; 2-dehydro-3-deoxy-D-octonate-8-phosphate D-arabinose-5-phosphate-lyase (pyruvate-phosphorylating); 2-dehydro-3-deoxy-phosphooctonate aldolase; 2-dehydro-3-deoxyphosphooctonate aldolase; 2-keto-3-deoxy-8-phosphooctonic synthetase; 3-deoxy -D-manno-octulosonic -acid 8-phosphate; 3-deoxy -D-manno-octulosonic -acid 8-phosphate synthase; 3-deoxy-8-phosphooctulonate synthase; 3-deoxy-D-manno-octulosonate-8-phosphate synthase; 3-deoxy-D-manno-octulosonic-acid8-phosphatesynthase; 3-deoxy-D-mannooctulosonate-8-phosphate synthetase; 3-deoxyoctulosonic 8-phosphate synthetase; D-arabinose-5-phosphate-lyase (pyruvate-phosphorylating); KDOP synthase; phospho-2-keto-3-deoxyoctonate aldolase; phosphoenolpyruvate:D-arabinose-5-phosphate C-(1-carboxyvinyl)transferase (phosphate-hydrolysing, 2-carboxy-2-oxoethyl-forming)): H2O + Phosphoenolpyruvate + D-Arabinose5-phosphate = Phosphate + 3-Deoxy-D-manno-octulosonate8-phosphate
- VMH KDOPSr: Water + D-Arabinose 5-phosphate + Phosphoenolpyruvate => hydrogenphosphate + 3-Deoxy-D-manno-octulosonate 8-phosphate
